2,2',4,4'-tetrabromodiphenyl ether
Oryzias melastigma, Comparative Toxicogenomics Database, MeSH C511295

2,2',4,4'-tetrabromodiphenyl ether results in decreased expression of mRNA:
- AHSG, APOB, ATF4, BZW1, C1QL4, C8G, CAHZ, CBLNL, CBX5, CL045, CYP2J2, EIF4G2A, ETNPPL, GALE, GRHPR, GSTZ1, GUCY2D, HPX, IQGAP2, ITIH3, KNG1, PAX5, PRDX5, PSMB2, RAB5C, RIMS4, RPL27A, RPS17, SDC2, SGS1, SLC12A1, SLC17A1, SMIM15, SRPRB, ST3GAL4, STUM, UCP3, WAP (PMID 23962555)

2,2',4,4'-tetrabromodiphenyl ether affects the expression of mRNA:
- ALDOB, APOC1, CBLNL, COX6C, SLCO2A1, SLPI (PMID 23962555)

2,2',4,4'-tetrabromodiphenyl ether results in increased expression of mRNA:
- ATP1A1 (PMID 23962555)
